12-Hydroxy-5,8,10,14-eicosatetraenoic Acid
Rattus norvegicus, Comparative Toxicogenomics Database, MeSH D019377

Effects on cell and tissue processes:
- [ammonium 2,3,3,3-tetrafluoro-2-(heptafluoropropoxy)-propanoate affects lipid metabolic process] which results in increased abundance of 12-Hydroxy-5,8,10,14-eicosatetraenoic Acid, in Liver (PMID 38583503)
- [Chenodeoxycholic Acid results in increased lipoxygenase pathway] which results in increased abundance of 12-Hydroxy-5,8,10,14-eicosatetraenoic Acid, in Colon, Intestinal Mucosa (PMID 6438153)
- [Cholic Acid results in increased lipoxygenase pathway] which results in increased abundance of 12-Hydroxy-5,8,10,14-eicosatetraenoic Acid, in Colon, Intestinal Mucosa (PMID 6438153)
- [Deoxycholic Acid results in increased lipoxygenase pathway] which results in increased abundance of 12-Hydroxy-5,8,10,14-eicosatetraenoic Acid, in Colon, Intestinal Mucosa (PMID 6438153)
- Indomethacin promotes the reaction [[Deoxycholic Acid results in increased lipoxygenase pathway] which results in increased abundance of 12-Hydroxy-5,8,10,14-eicosatetraenoic Acid], in Colon, Intestinal Mucosa (PMID 6438153)
- [Indomethacin results in increased lipoxygenase pathway] which results in increased abundance of 12-Hydroxy-5,8,10,14-eicosatetraenoic Acid, in Colon, Intestinal Mucosa (PMID 6438153)
- phenidone inhibits the reaction [[Chenodeoxycholic Acid results in increased lipoxygenase pathway] which results in increased abundance of 12-Hydroxy-5,8,10,14-eicosatetraenoic Acid], in Colon, Intestinal Mucosa (PMID 6438153)
- phenidone inhibits the reaction [[Cholic Acid results in increased lipoxygenase pathway] which results in increased abundance of 12-Hydroxy-5,8,10,14-eicosatetraenoic Acid], in Colon, Intestinal Mucosa (PMID 6438153)
- phenidone inhibits the reaction [[Deoxycholic Acid results in increased lipoxygenase pathway] which results in increased abundance of 12-Hydroxy-5,8,10,14-eicosatetraenoic Acid], in Colon, Intestinal Mucosa (PMID 6438153)
- [phenidone results in decreased lipoxygenase pathway] which results in decreased abundance of 12-Hydroxy-5,8,10,14-eicosatetraenoic Acid, in Colon, Intestinal Mucosa (PMID 6438153)
- [[Dietary Sucrose co-treated with lard] affects metabolic process] which results in increased abundance of 12-Hydroxy-5,8,10,14-eicosatetraenoic Acid, in Serum (PMID 32581811)
- nuciferine inhibits the reaction [[[Dietary Sucrose co-treated with lard] affects metabolic process] which results in increased abundance of 12-Hydroxy-5,8,10,14-eicosatetraenoic Acid], in Serum (PMID 32581811)
